Text mining of the figure suggests these Homo sapiens genes: CASR, HIF1A, EPAS1, HIF3A, ARNT, ARNT2, BMAL1, PPP1R8, VHL, SETD2, EP300, CREBBP, EIF4E, OPN1LW, PAG1, PCBP4

Caption: The oxygen dependent regulatory pathway of HIF-1α subunits. During hypoxia, HIF-α subunits are imported into the nucleus where they dimerise with HIF-1β and recruit transcriptional co-activators. This active transcription complex then transcribes genes that enable cells to adapt to HMEs. During normoxia, HIF-α stability is controlled by several oxygen-dependent proteins. PHDs hydroxylate HIF-α subunits on specific proline residues, which are recognised by the VHL E3 ligase. The VHL poly-ubiquitinates the HIF-α subunits, targeting it for proteasomal degradation. ARD-1 aids in this process by acetylating a specific lysine on the α-subunits, stabilising their interaction with the VHL E3 ligase. FIH-1 is involved in a separate inactivation pathway whereby it hydroxylates a specific asparagine residue on the C-TAD domain, preventing the interaction of CBP and p300 co-factors
Paper: Hypoxia-inducible transcription factors: architects of tumorigenesis and targets for anticancer drug discovery. Alexander McDermott, et al. Transcription. 2024 Oct 29;16(1). PMC11970764, F2
Pathway figure: Oxygen dependent regulatory pathway of HIF-1A subunits
